Medroxyprogesterone acetate (JP18/USP)
KEGG drug D00951
Also called: Depo-provera (TN); Depo-subq provera 104 (TN); Provera (TN)

[Properties]
- Formula: C24H34O4
- Exact mass: 386.2457
- Mol weight: 386.52

[Efficacy]
- Antineoplastic, Contraceptive, Progesterone receptor agonist

[Diseases]
- Endometriosis
- Endometrial carcinoma
- Renal carcinoma

[Targets]
- NR3C3 (PGR)

[Pathways of the targets]
- Oocyte meiosis (hsa04114)
- Progesterone-mediated oocyte maturation (hsa04914)
- Estrogen signaling pathway (hsa04915)
- Breast cancer (hsa05224)

[Networks]
- Breast cancer (nt06270)

[Class]
- Hormonal agent
- DG02004  Progesterone
- DG01666  Progesterone receptor agonist

[Products]
- MEDROXYPROGESTERONE (PharmPak), MEDROXYPROGESTERONE ACETATE (A-S Medication Solutions), MEDROXYPROGESTERONE ACETATE (A-S Medication Solutions), MEDROXYPROGESTERONE ACETATE (A-S Medication Solutions), MEDROXYPROGESTERONE ACETATE (A-S Medication Solutions), MEDROXYPROGESTERONE ACETATE (A-S Medication Solutions), MEDROXYPROGESTERONE ACETATE (American Health Packaging), MEDROXYPROGESTERONE ACETATE (Amneal Pharmaceuticals LLC), MEDROXYPROGESTERONE ACETATE (Amneal Pharmaceuticals NY LLC), MEDROXYPROGESTERONE ACETATE (Amphastar Pharmaceuticals), MEDROXYPROGESTERONE ACETATE (Amphastar Pharmaceuticals), MEDROXYPROGESTERONE ACETATE (Bryant Ranch Prepack), MEDROXYPROGESTERONE ACETATE (Bryant Ranch Prepack), MEDROXYPROGESTERONE ACETATE (Bryant Ranch Prepack), MEDROXYPROGESTERONE ACETATE (Bryant Ranch Prepack), MEDROXYPROGESTERONE ACETATE (Cipla USA), MEDROXYPROGESTERONE ACETATE (Coupler LLC), MEDROXYPROGESTERONE ACETATE (Eugia US LLC), MEDROXYPROGESTERONE ACETATE (Mylan Institutional LLC), MEDROXYPROGESTERONE ACETATE (Mylan Pharmaceuticals), MEDROXYPROGESTERONE ACETATE (Northwind Pharmaceuticals), MEDROXYPROGESTERONE ACETATE (NuCare Pharmaceuticals), MEDROXYPROGESTERONE ACETATE (PD-Rx Pharmaceuticals), MEDROXYPROGESTERONE ACETATE (PD-Rx Pharmaceuticals), MEDROXYPROGESTERONE ACETATE (Prasco Laboratories), MEDROXYPROGESTERONE ACETATE (Preferred Pharmaceuticals), MEDROXYPROGESTERONE ACETATE (Preferred Pharmaceuticals), MEDROXYPROGESTERONE ACETATE (Proficient Rx LP), MEDROXYPROGESTERONE ACETATE (REMEDYREPACK), MEDROXYPROGESTERONE ACETATE (RedPharm Drug), MEDROXYPROGESTERONE ACETATE (Sun Pharmaceutical Industries), MEDROXYPROGESTERONE ACETATE (Sun Pharmaceutical Industries), MEDROXYPROGESTERONE ACETATE (Teva Pharmaceuticals USA), MEDROXYPROGESTERONE ACETATE (Xiromed LLC), MEDROXYPROGESTERONE ACETATE INJECTABLE SUSPENSION (Hikma Pharmaceuticals USA)

[Classification]
- Anatomical Therapeutic Chemical (ATC) classification > G GENITO URINARY SYSTEM AND SEX HORMONES > G03 SEX HORMONES AND MODULATORS OF THE GENITAL SYSTEM > G03A HORMONAL CONTRACEPTIVES FOR SYSTEMIC USE > G03AC Progestogens > G03AC06 Medroxyprogesterone
- Anatomical Therapeutic Chemical (ATC) classification > G GENITO URINARY SYSTEM AND SEX HORMONES > G03 SEX HORMONES AND MODULATORS OF THE GENITAL SYSTEM > G03D PROGESTOGENS > G03DA Pregnen (4) derivatives > G03DA02 Medroxyprogesterone
- Anatomical Therapeutic Chemical (ATC) classification > L ANTINEOPLASTIC AND IMMUNOMODULATING AGENTS > L02 ENDOCRINE THERAPY > L02A HORMONES AND RELATED AGENTS > L02AB Progestogens > L02AB02 Medroxyprogesterone
- USP drug classification > Contraceptives > Contraceptives, Other > Medroxyprogesterone
- USP drug classification > Hormonal Agents, Stimulant/Replacement/Modifying (Sex Hormones/Modifiers) > Progestins > Medroxyprogesterone
- Therapeutic category of drugs in Japan > 2  Agents affecting individual organs > 24  Hormones > 247  Estrogen and progesterone preparations > 2478  Synthetic progestins
- Drug groups > Hormonal agent > DG02004  Progesterone > DG00458  Medroxyprogesterone
- Drug groups > Hormonal agent > DG01666  Progesterone receptor agonist > DG00458  Medroxyprogesterone
- Drug classes > Endocrine and hormonal agent > DG02004  Progesterone
- Target-based classification of drugs > Nuclear receptors > Estrogen like receptors > 3-Ketosteroid receptor > NR3C3 (PGR)
- Drugs listed in the Japanese Pharmacopoeia > Chemicals

[Comment]
- Progestin
- Same as: C08150
- Therapeutic category: 2478
- ATC code: G03AC06 G03DA02 L02AB02
- Chemical structure group: DG00458
- Product (DG00458): D00951<JP/US>

[Cross-references]
- CAS: 71-58-9
- PubChem: 7848014
- LigandBox: D00951
- NIKKAJI: J5.247G
